GDNF-AS1 (Homo sapiens): relations recorded in Comparative Toxicogenomics Database

GDNF-AS1 is affected by N(alpha)-methyl-L-tryptophan [PMID 31054353]; S-(1,2-dichlorovinyl)-L-cysteine [PMID 35811015]; benzo[a]pyrene [PMID 32234424]; lipopolysaccharide [PMID 35811015].